Data on one enzyme class from the literature (BRENDA) (part 2 of 2)
Reaction: UDP-alpha-D-glucuronate + N-acetyl-alpha-D-glucosaminyl-(1->4)-beta-D-glucuronosyl-proteoglycan = UDP + beta-D-glucuronosyl-(1->4)-N-acetyl-alpha-D-glucosaminyl-(1->4)-beta-D-glucuronosyl-proteoglycan
Natural substrates and products in Bos taurus: UDP-alpha-D-glucuronate + N-acetyl-alpha-D-glucosaminyl-(1-4)-beta-D-glucuronosyl-proteoglycan -> UDP + beta-glucuronosyl-(1-4)-N-acetyl-alpha-D-glucosaminyl-(1-4)-beta-D-glucuronosyl-proteoglycan [Lind 1998, Lind 1993]
Substrates and products in Bos taurus: formation of homo- and heterooligomeric complexes of EXT1 and EXT2, heterooligomeric complexes have substantially higher glycosyltransferase activity than EXT1 or EXT2 alone [McCormick 2000]; UDP-N-acetyl-D-glucosamine + alpha-D-glucuronosyl-(1-4)-N-acetylglucoside -> UDP + alpha-N-acetyl-D-glucosaminyl-alpha-D-glucuronosyl-(1-4)-N-acetylglucoside [McCormick 2000]
Specific activity in Bos taurus: 6700000 dpm 14C/mg [Lind 1993]; 12000000 dpm 3H/mg [Lind 1993]
Localisation in Bos taurus: Golgi apparatus [Lind 1993]; endoplasmic reticulum (transmembrane glycoprotein) [McCormick 2000]; Golgi apparatus (transmembrane glycoprotein) [McCormick 2000]
Source tissue in Bos taurus: blood serum [Lind 1998]
Post-translational modification in Bos taurus: glycoprotein [McCormick 2000]
Subunits in Bos taurus: monomer (1 * 70000, SDS-PAGE) [Lind 1998]; formation of homo- and heterooligomeric complexes of EXT1 and EXT2, heterooligomeric complexes have substantially higher glycosyltransferase activity than EXT1 or EXT2 alone [McCormick 2000]
Molecular weight in Bos taurus: 70000 Da (1 * 70000, SDS-PAGE) [Lind 1998]; 81900 Da (calculation from amino acid sequence) [Lind 1998]
Cloning in Bos taurus: expression in COS-7 cells as His/FLAG fusion protein [Lind 1998]
Natural substrates and products in Oncorhynchus mykiss: UDP-alpha-D-glucuronate + N-acetyl-alpha-D-glucosaminyl-(1-4)-beta-D-glucuronosyl-proteoglycan -> UDP + beta-glucuronosyl-(1-4)-N-acetyl-alpha-D-glucosaminyl-(1-4)-beta-D-glucuronosyl-proteoglycan [Wei 2000]
Specific activity in Oncorhynchus mykiss: 0.000012 µmol/min/mg [Wei 2000]
Source tissue in Oncorhynchus mykiss: ovary [Wei 2000]
Cloning in Oncorhynchus mykiss: expression in CHO cells [Wei 2000]
Function in Danio rerio: malfunction (Fgf targeted gene expression is reduced in ext2 mutants and the remaining expression is readily inhibited by SU5402, an FGF receptor inhibitor. In the ext2 mutants, Fgf signaling is affected during nervous system development, mechanism, overview, and reduction of Fgf ligands in the mutants affects tail development. Wnt signaling is also affected in the ext2 mutants, while Hh dependent signaling is apparently unaffected in the ext2 mutants, Hh targeted gene expression is not reduced, the Hh inhibitor cyclopamine is not more affective in the mutants and Hh-dependent cell differentiation in the retina and in the myotome are normal in ext2 mutants, ext2 mutant phenotypes, overview) [Fischer 2011]; physiological function (Ext1 and Ext2 together form a copolymerase which is responsible for the polymerization process where repeating units of N-acetylglucosamine and glucuronic acid are incorporated in the growing linear polysaccharide chain, see also EC 2.4.1.224. Gene ext2 is involved in Fgf and Wnt signaling but not in Hh signaling, ext2 is a general enhancer of Fgf target gene expression, ext2 interacts genetically with Fgf signaling during tail development, specificity for gene ext2 in signaling pathways during embryonic development, overview) [Fischer 2011]
Source tissue in Danio rerio: zebrafish ext2 gene is ubiquitously expressed during zebrafish development [Fischer 2011]
Substrates and products in Caenorhabditis elegans: UDP-alpha-D-glucuronate + N-acetyl-alpha-D-glucosaminyl-(1-4)-beta-D-glucuronosyl-proteoglycan -> UDP + beta-glucuronosyl-(1-4)-N-acetyl-alpha-D-glucosaminyl-(1-4)-beta-D-glucuronosyl-proteoglycan [Nadanaka 2008a]
Substrates and products in Escherichia coli: K5 heptasaccharide + UDP-alpha-D-glucuronate -> ? [Lidholt 1994]
Localisation in Escherichia coli: membrane [Lidholt 1994]
Substrates and products in Escherichia coli K5: K5 heptasaccharide + UDP-alpha-D-glucuronate -> ? [Lidholt 1994]
Natural substrates and products in Mus musculus BALB/c: the Ext1/Ext2 complex possesses higher glycosyltransferase activity than Ext1 or Ext2 alone [Wang 2013]

Substrates and products in Escherichia coli O18:K5: K5 heptasaccharide + UDP-alpha-D-glucuronate -> ? [Lidholt 1994]

Enzyme: EC 2.4.1.225: N-acetylglucosaminyl-proteoglycan 4-beta-glucuronosyltransferase.
Protein in Bos taurus: EXT2 (O77783) [Lind 1998]; studied in [Lind 1993]; enzyme EXT2, enzyme EXT1 from Homo sapiens [McCormick 2000]
Protein in Oncorhynchus mykiss: studied in [Wei 2000]
Protein in Danio rerio: gene ext2 [Fischer 2011]
Names used in Danio rerio: EXT2 [Fischer 2011]
Protein in Caenorhabditis elegans: studied in [Nadanaka 2008a]
Names used in Caenorhabditis elegans: RIB-1 (isozyme) [Nadanaka 2008a]; RIB-2 (isozyme) [Nadanaka 2008a]
Protein in Escherichia coli: K5 [Lidholt 1994]
Protein in Escherichia coli K5: K5 [Lidholt 1994]
Protein in Mus musculus BALB/c: gene sext1 and ext2 [Wang 2013]

References:
[Lind 1998] Lind, T.; Tufaro, F.; McCormick, C.; Lindahl, U.; Lidholt, K. The putative tumor suppressors EXT1 and EXT2 are glycosyltransferases required for the biosynthesis of heparan sulfate (1998), J. Biol. Chem., 273, 26265-26268.
[Lind 1993] Lind, T.; Lindahl, U.; Lidholt, K. Biosynthesis of heparin/heparan sulfate. Identification of a 70-kDa protein catalyzing both the D-glucuronosyl- and the N-acetyl-D-glucosaminyltransferase reactions (1993), J. Biol. Chem., 268, 20705-20708.
[Lidholt 1994] Lidholt, K.; Fjelstad, M.; Jann, K.; Lindahl, U. Biosynthesis of heparin. XXV. Substrate specificities of glucosyltransferases involved in formation of heparin precursor and E. coli K5 capsular polysaccharides (1994), Carbohydr. Res., 255, 87-101.
[Wei 2000] Wei, G.; Bai, X.; Gabb, M.M.G.; Bame, K.J.; Koshy, T.I.; Spear, P.G.; Esko, J.D. Location of the glucuronosyltransferase domain in the heparan sulfate copolymerase EXT1 by analysis of Chinese hamster ovary cell mutants (2000), J. Biol. Chem., 275, 27733-27740.
[McCormick 2000] McCormick, C.; Duncan, G.; Goutsos, K.T.; Tufaro, F. The putative tumor suppressors EXT1 and EXT2 form a stable complex that accumulates in the Golgi apparatus and catalyzes the synthesis of heapran sulfate (2000), Proc. Natl. Acad. Sci. USA, 97, 668-673.
[Nadanaka 2008a] Nadanaka, S.; Kitagawa, H. Heparan sulphate biosynthesis and disease (2008), J. Biochem., 144, 7-14.
[Fischer 2011] Fischer, S.; Filipek-Gorniok, B.; Ledin, J. Zebrafish Ext2 is necessary for Fgf and Wnt signaling, but not for Hh signaling (2011), BMC Dev. Biol., 11, 53.
[Wang 2013] Wang, Y.; Yang, X.; Yamagata, S.; Yamagata, T.; Sato, T. Involvement of Ext1 and heparanase in migration of mouse FBJ osteosarcoma cells (2013), Mol. Cell. Biochem., 373, 63-72.